FBXO9-mediated degradation of CARM1 leading to epithelial cell survival (Human)
Organism: Homo sapiens
Type: Gene Ontology causal activity model

Activities:
1. ubiquitin ligase complex scaffold activity, enabled by SKP1 [PMID 23263282]
   part of: protein K48-linked ubiquitination (part of proteasome-mediated ubiquitin-dependent protein catabolic process) [PMID 23263282]
   directly positively regulates (+) step 2 (CUL1 ubiquitin ligase complex scaffold activity) [PMID 23263282]
2. ubiquitin ligase complex scaffold activity, enabled by CUL1 [PMID 23263282]
   part of: protein K48-linked ubiquitination (part of proteasome-mediated ubiquitin-dependent protein catabolic process) [PMID 23263282]
   directly positively regulates (+) step 3 (FBXO9 ubiquitin-like ligase-substrate adaptor activity) [PMID 23263282]
3. ubiquitin-like ligase-substrate adaptor activity, enabled by FBXO9 [PMID 34480022]
   input: CARM1 [PMID 34480022]
   part of: protein K48-linked ubiquitination (part of proteasome-mediated ubiquitin-dependent protein catabolic process) [PMID 34480022]
   provides input for step 4 (RBX1 ubiquitin protein ligase activity) [PMID 34480022]
4. ubiquitin protein ligase activity, enabled by RBX1 [PMID 11027288]
   input: CARM1 [PMID 34480022]
   part of: protein K48-linked ubiquitination (part of proteasome-mediated ubiquitin-dependent protein catabolic process) [PMID 15103331]
   directly negatively regulates (-) step 5 (CARM1 protein methyltransferase activity) [PMID 11027288]
5. protein methyltransferase activity, enabled by CARM1 [PMID 19405910]
   part of: positive regulation of epithelial cell apoptotic process [PMID 34480022]
   is causally upstream of, positive effect (+) step 6 (CASP3 cysteine-type endopeptidase activity) [PMID 19405910]
6. cysteine-type endopeptidase activity, enabled by CASP3 [PMID 16920334]
   occurs in: cytoplasm (part of epithelial cell) [PMID 17167422]
   part of: apoptotic process [PMID 34480022]

Gene products: CARM1, CASP3, CUL1, FBXO9, RBX1, SKP1